Automatic matches of the figure's words to Homo sapiens gene names (unchecked): TLR4, IGF1R, ABCA1

Caption: Proposed model of trained immunity induced by exNef. The figure shows suggested sequence of events occurring when monocyte encounters Nef-containing extracellular vesicle (exNef). ExNef induces proteasomal degradation of plasma membrane ABCA1, modifying lipid rafts and increasing their abundance. Lipid raft changes promote dimerization and activation of TLR4 (TLR4* in the figure), which sends activating signal to inflammatory genes. Additionally, exNef stimulates glycolysis and cholesterol biosynthesis. One of the intermediate products of glycolysis, fumarate, is a negative regulator of the KDM5 histone demethylase, inhibition of which promotes trimethylation of the H3 histone on the K4 residue (H3K4me3). Another product of glycolysis, citrate, stimulates synthesis of Acetyl-CoA, which is a positive regulator of histone acetyltransferase and promotes acetylation of the H3 histone on the K27 residue (H3K27ac). Both modifications are associated with transcriptionally active chromatin. These events lead to epigenetic modifications resulting in sustained changes in lipid rafts and inflammatory cytokine production. ExNef also suppress ABCA1 maturation and delivery to plasma membrane, resulting in decreased ABCA1 and suppressed cholesterol efflux. The cell becomes enriched in cholesterol, and the abundance of lipid rafts further increases, exacerbating events described above. An intermediate product of cholesterol biosynthesis, mevalonate, is secreted from the cell and stimulates the IGF1R, whose representation is increased on overabundant lipid rafts. Signaling from IGF1R stimulates the Akt-mTOR pathway, which further potentiates epigenetic remodeling. Histone modifications alter expression of lipid raft regulating proteins (ABCA1 is shown as an example, switching from active to suppressed state) and pro-inflammatory cytokines (IL-6 and TNF switch from suppressed to active state). Epigenetic changes in lipid raft regulating genes ensure persistent ‘activation’ of the lipid rafts, whereas epigenetic modifications of cytokine genes lead to overreaction to inflammatory stimuli. Together, these two mechanisms synergize to promote inflammation.
Paper: Trained Immunity and HIV Infection. Dmitri Sviridov, et al. Front Immunol. 2022;13:903884. PMC9304701, F1
Pathway figure: Trained Immunity and HIV Infection
